Curated chemical-gene interactions, Comparative Toxicogenomics Database
Organism: Electrophorus electricus

The compound results in decreased activity of protein:
- ACHE (PMID 22023459)

Compound: N-((5-(3-(1-benzylpiperidin-4-yl)propoxy)-1-methyl-1H-indol-2-yl)methyl)-N-methylprop-2-yn-1-amine (MeSH C570530)
